MNXR120310: prokaryotic ubiquitin-like protein ligase

Reaction: ATP (MNXM3) + L-glutamo group (MNXM728952) + a [protein]-L-lysine (MNXM729235) = ADP (MNXM40333) + N6-([prokaryotic ubiquitin-like protein]-gamma-L-glutamyl)-[protein]-L-lysine (MNXM729130) + phosphate (MNXM9)
Not balanced or not checked.
Compounds:
- ATP (MNXM3; chebi:30616), C10H12N5O13P3, charge -4, SMILES NC1=NC=NC2=C1N=CN2[C@@H]1O[C@H](COP(=O)([O-])OP(=O)([O-])OP(=O)([O-])[O-])[C@@H](O)[C@H]1O
- L-glutamo group (MNXM728952; chebi:46854), C5H8NO4*, charge 0, SMILES [*]N[C@@H](CCC(=O)O)C(=O)O
- a [protein]-L-lysine (MNXM729235; metacycM:Protein-L-lysine), C6H13N2O*2, charge 1, SMILES [*]N[C@@H](CCCC[NH3+])C([*])=O
- ADP (MNXM40333; chebi:456216), C10H12N5O10P2, charge -3, SMILES NC1=NC=NC2=C1N=CN2[C@@H]1O[C@H](COP(=O)([O-])OP(=O)([O-])[O-])[C@@H](O)[C@H]1O
- N6-([prokaryotic ubiquitin-like protein]-gamma-L-glutamyl)-[protein]-L-lysine (MNXM729130; metacycM:N6-Pup-gamma-L-glutamyl-protein-L-lysine), C11H17N3O4*3, charge -1, SMILES [*]N[C@@H](CCCCNC(=O)CC[C@H](N[*])C(=O)[O-])C([*])=O
- phosphate (MNXM9; chebi:43474), HO4P, charge -2, SMILES [H]OP(=O)([O-])[O-]
EC numbers: 6.3.1.19 (prokaryotic ubiquitin-like protein ligase)

The same reaction in each source database:
- MetaCyc RXN-16707: ATP + a [prokaryotic ubiquitin-like protein] C-terminal L-glutamate + a [protein]-L-lysine => ADP + phosphate + N6-([prokaryotic ubiquitin-like protein]-gamma-L-glutamyl)-[protein]-L-lysine + H+
